# Benzoate
KEGG compound C00180
Also called: Benzoic acid; Benzenecarboxylic acid; Phenylformic acid; Dracylic acid

## Properties
Formula: C7H6O2
Exact mass: 122.0368
Mol weight: 122.12

## Reactions
Benzoate + [Reduced NADPH---hemoprotein reductase] + Oxygen <=> 4-Hydroxybenzoate + [Oxidized NADPH---hemoprotein reductase] + H2O (R01295, EC 1.14.14.92)
Benzaldehyde + NAD+ + H2O <=> Benzoate + NADH + H+ (R01419, EC 1.2.1.28)
Benzaldehyde + NADP+ + H2O <=> Benzoate + NADPH + H+ (R01420, EC 1.2.1.7)
Benzoyl phosphate + H2O <=> Benzoate + Orthophosphate (R01421, EC 3.6.1.7)
ATP + Benzoate + CoA <=> AMP + Diphosphate + Benzoyl-CoA (R01422, EC 6.2.1.25)
5'-Benzoylphosphoadenosine + H2O <=> AMP + Benzoate (R01423, EC 3.6.1.20)
Hippurate + H2O <=> Benzoate + Glycine (R01424, EC 3.5.1.32)
Benzoylagmatine + H2O <=> Benzoate + Agmatine (R01425, EC 3.5.1.40)
Benzoate + Acetate + NADH + H+ <=> trans-Cinnamate + 2 H2O + NAD+ (R01426)
Benzoate <=> 3-Hydroxybenzoate (R01427)
2-Hydroxy-6-oxo-6-phenylhexa-2,4-dienoate + H2O <=> Benzoate + 2-Hydroxy-2,4-pentadienoate (R02606, EC 3.7.1.8)
Benzamide + H2O <=> Benzoate + Ammonia (R05590, EC 3.5.1.4)
Benzonitrile + 2 H2O <=> Benzoate + Ammonia (R05591, EC 3.5.5.1)
Benzoate + NADH + H+ + Oxygen <=> (1R,6S)-1,6-Dihydroxycyclohexa-2,4-diene-1-carboxylate + NAD+ (R05621, EC 1.14.12.10)
Benzoate + NADPH + H+ + Oxygen <=> (1R,6S)-1,6-Dihydroxycyclohexa-2,4-diene-1-carboxylate + NADP+ (R05622, EC 1.14.12.10)
1-Methylpyrrolinium + Benzoate <=> Cocaine (R06727)
Cocaine + H2O <=> Ecgonine methyl ester + Benzoate (R06728, EC 3.1.1.1, 3.1.1.84)
Benzoate + NADH + H+ + Oxygen <=> 1,6-Dihydroxycyclohexa-2,4-diene-1-carboxylate + NAD+ (R07188, EC 1.14.12.10)
Terephthalate + H2O <=> Benzoate + Carbonic acid (R07835)
Benzoate + NADPH + Oxygen <=> Salicylate + NADP+ + H2O (R08838, EC 1.14.13.-)
Benzoate + Pyruvate <=> Pyruvophenone + CO2 (R09088)
S-Adenosyl-L-methionine + Benzoate <=> S-Adenosyl-L-homocysteine + Methyl benzoate (R10447, EC 2.1.1.273)

## Pathways
Benzoate degradation (map00362)
Dioxin degradation (map00621)
Toluene degradation (map00623)
Aminobenzoate degradation (map00627)
Biosynthesis of various alkaloids (map00996)
Biosynthesis of alkaloids derived from shikimate pathway (map01063)
Metabolic pathways (map01100)
Biosynthesis of secondary metabolites (map01110)
Microbial metabolism in diverse environments (map01120)
Degradation of aromatic compounds (map01220)

## Modules
Toluene degradation, toluene => benzoate (M00538)
Biphenyl degradation, biphenyl => 2-oxopent-4-enoate + benzoate (M00543)
Benzoate degradation, benzoate => catechol / methylbenzoate => methylcatechol (M00551)

## Comment
Same as: D00038

## Cross-references
CAS: 65-85-0
PubChem: 3480
ChEBI: 16150 30746
KNApSAcK: C00000207
PDB-CCD: BEZ[PDBj]
J-GLOBAL: J2.358B
